# transcriptional regulator BkdR (bkdR, PA2246)

Organism: Pseudomonas aeruginosa PAO1
Location: Cytoplasmic
General function: regulation of transcription, DNA-templated, isoleucine catabolic process, leucine catabolic process, valine catabolic process
Specific function: sequence-specific DNA binding transcription factor activity